# cytochrome P450 monooxygenase
KEGG ortholog K18389
Symbol: PAXQ, ATMQ, CYP698A
EC: 1.14.13.-

[Reactions catalysed]
13-Desoxypaxilline + NADPH + H+ + Oxygen <=> Paxilline + NADP+ + H2O (R10359)
13-Desoxypaxilline + NADPH + Oxygen + H+ <=> Paspalicine + NADP+ + 2 H2O (R10361)
Paspalicine + Oxygen + NADPH + H+ <=> Paspalinine + NADP+ + H2O (R10362)

[Pathways]
Indole diterpene alkaloid biosynthesis (map00403)
Biosynthesis of secondary metabolites (map01110)

[Functional classification]
KEGG Orthology (KO) > Brite Hierarchies > Protein families: metabolism > Cytochrome P450
Cytochrome P450 > Cytochrome P450, fungi type > CYP698 family

[Cross-references]
COG: COG2124

[References]
Tagami K et al. Rapid reconstitution of biosynthetic machinery for fungal metabolites in Aspergillus oryzae: total biosynthesis of aflatrem. Chembiochem 15:2076-80 (2014) doi:10.1002/cbic.201402195
Nicholson MJ et al. Identification of two aflatrem biosynthesis gene loci in Aspergillus flavus and metabolic engineering of Penicillium paxilli to elucidate their function. Appl Environ Microbiol 75:7469-81 (2009) doi:10.1128/AEM.02146-08
Young C et al. Molecular cloning and genetic analysis of an indole-diterpene gene cluster from Penicillium paxilli. Mol Microbiol 39:754-64 (2001) doi:10.1046/j.1365-2958.2001.02265.x
